6-gingerol analog biosynthesis (engineered)

Source: MetaCyc pathway diagram

Identifier: PWY-6920

Processes:
1. ATP + coenzyme A + octanoate => octanoyl-CoA + AMP + diphosphate
   catalysed by: AlkK; medium-chain acyl-CoA synthetase [peroxisomal membrane]; short chain fatty acid CoA ligase
2. octanoyl-CoA + O2 => hydrogen peroxide + (2E)-oct-2-enoyl-CoA
   catalysed by: fatty-acyl coenzyme A oxidase [peroxisome]
3. (2E)-oct-2-enoyl-CoA + H2O => (R)-3-hydroxyoctanoyl-CoA
4. NAD+ + (R)-3-hydroxyoctanoyl-CoA => NADH + 3-oxooctanoyl-CoA + H+
5. 4-coumarate + ATP + coenzyme A => AMP + 4-coumaroyl-CoA + diphosphate
   catalysed by: 4-coumarate coenzyme A ligase (needs or is activated by Mg2+); 4-coumarate coenzyme A ligase 1; 4CL3; 4CL2; CouB; FerA; sinapate coenzyme A ligase / 4-coumarate coenzyme A ligase; 4-coumarate--CoA ligase 1; cinnamate:CoA ligase [peroxisome]; cinnamate:CoA ligase [peroxisome] (needs or is activated by K+ [peroxisome], Mg2+ [peroxisome]); 4-coumarate coenzyme A ligase
6. 4-coumaroyl-CoA + 3-oxooctanoyl-CoA + H2O => 2 coenzyme A + 4-coumaroylhexanoylmethane + CO2
   catalysed by: Os07g0271500
